A KEGG ortholog group

## Pathways
  Ubiquitin mediated proteolysis (map04120)

## Functional classification
  KEGG Orthology (KO) > Brite Hierarchies > Protein families: genetic information processing > Ubiquitin system
  Ubiquitin system > Ubiquitin ligases (E3) > Multi subunit type E3 > SCF complex > Target recognizing subunit (F-box)
  Ubiquitin system > Ubiquitin ligases (E3) > Multi subunit type E3 > Cul7 complex > Target recognizing subunit

The ortholog described above: F-box and WD-40 domain protein 8
KEGG ortholog K10264
Symbol: FBXW8

## Genes in model organisms
  Homo sapiens (human): FBXW8
  Mus musculus (house mouse): Fbxw8
  Rattus norvegicus (rat): Fbxw8
  Danio rerio (zebrafish): fbxw8

## References
  Tsunematsu R et al. Fbxw8 is essential for Cul1-Cul7 complex formation and for placental development. Mol Cell Biol 26:6157-69 (2006) doi:10.1128/MCB.00595-06
  Litterman N et al. An OBSL1-Cul7Fbxw8 ubiquitin ligase signaling mechanism regulates Golgi morphology and dendrite patterning. PLoS Biol 9:e1001060 (2011) doi:10.1371/journal.pbio.1001060
